Organism: Mus musculus

Receptors in cell-cell communication lists:
- Ifnar1 (Interferon alpha/beta receptor 1): listed by Cain 2020
- Ifnar1+Ifnar2: listed by CellChatDB v2; IFN-I signalling; secreted signaling; KEGG: mmu04060
- Ifnar2 (Interferon alpha/beta receptor 2): listed by Cain 2020

Ligand: Ifna7
Protein name: Interferon alpha-7